Reaction: beta-D-galactosyl-N-acylsphingosine glycohydrolase (configuration-retaining)
KEGG reaction R12970

## Equation
Galactosylceramide + H2O <=> N-Acylsphingosine + beta-D-Galactose

## Compounds
- H2O (C00001, H2O)
- N-Acylsphingosine (C00195, C19H36NO3R)
- beta-D-Galactose (C00962, C6H12O6)
- Galactosylceramide (C02686, C25H46NO8R)

## Substrate-product pairs
- N-Acylsphingosine / Galactosylceramide (RC00059)
- beta-D-Galactose / Galactosylceramide (RC00451)

## Enzymes
- glycosylceramidase (EC 3.2.1.62)
